Candidate Homo sapiens genes, from OCR of the figure and alias matching: ULK1, ATG13, ATG101, ATG14, ATG4B, ATG7, ATG3, ATG12, ATG5, ATG16L1

Caption: Overview of the general autophagy pathway in mammalian cells. (Bottom) Autophagy can be divided into five major steps: (1) Initiation and nucleation of the double-membrane phagophore, (2) elongation and (3) closure of the phagophore to form the autophagosome, (4) autophagosome-lysosome fusion, and (5) lysosomal degradation and nutrient recycling. (Top left) Autophagy induction is primarily mediated by the ULK1 complex, which is regulated by AMPK and mTORC1. Upon activation, the ULK1 complex activates the class III phosphatidylinositol 3-kinase (PI3K) complex through phosphorylation of beclin 1 (BECN1) and VPS34. The Class III PI3K complex generates PI3P at the site of nucleation of phagophore from ER. (Top middle) ProLC3B is converted to LC3B-I via the cleavage by ATG4B. LC3B-I is conjugated with PE through ubiquitin-like conjugation systems that include ATG7 (E1 ligase), ATG3 (E2 ligase), and ATG12, ATG5, and ATG16L (the E3 ligase complex). The resulting PE-conjugated LC3, which is called LC3B-II (shown as small green circles), is inserted on the phagophore membranes, where it facilitates phagophore elongation and closure. (Pale blue frames) Inhibitors of ULK1/2 (SBI-0206965 [], MRT68921, MRT 67,307 [], ULK101 []), VPS34 (VPS34-In1 [], PIK-III [], SAR405 [], Compound 31 [], Spautin1 []), ATG4B (S130 [], FMK-9a [], NSC185058 []), and the lysosome [CQ/HCQ, BafA1, Lys05 []]) are shown. ULK Unc-51-like kinase, PI3K phosphatidylinositol 3-kinase, PI3P phosphatidylinositol 3-phosphate, ER endoplasmic reticulum, WIPI WD-repeat protein interacting with phosphoinositide, mTORC1 mammalian target of rapamycin complex 1, AMPK 5' AMP-activated protein kinase, PE phosphatidylethanolamine, p62/SQSTM1 sequestosome 1, NBR1 neighbor of BRCA1
Paper: Targeting autophagy as a therapeutic strategy against pancreatic cancer. Keisuke Yamamoto, et al. J Gastroenterol. 2022;57(9):603-618. PMC9392712, F2
Pathway figure: Targeting autophagy as a therapeutic strategy against pancreatic cancer
